Relations of Homo sapiens GOLGA8IP in Comparative Toxicogenomics Database, through Pathway Commons
Gene-to-gene relations here were derived automatically, often by joining two papers through a shared chemical. They need not mean that one gene acts on the other.

GOLGA8IP has its expression controlled by INS [PMID 28628672].
GOLGA8IP is affected by 2,3,7,8-tetrachlorodibenzodioxine [PMID 22574217]; 3-isobutyl-1-methyl-7H-xanthine [PMID 28628672]; 4,4'-sulfonyldiphenol [PMID 28628672]; N,N-diethyl-m-toluamide [PMID 28991164]; Resveratrol [PMID 23557933]; cisplatin [PMID 27392435]; copper(II) sulfate [PMID 19549813]; crocidolite asbestos [PMID 29523930]; dexamethasone [PMID 28628672]; fipronil [PMID 28991164]; indometacin [PMID 28628672]; paracetamol [PMID 26690555]; silicon dioxide [PMID 23806026]; valproic acid [PMID 19101580].